Fam107b (MGI:MGI:1913790)
Organism: Mus musculus
Type: Gene Ontology causal activity model

Annotated activities:
- Fam107b has no recorded molecular function [no data found: GO_REF:0000015]
- Fam107b acts causally upstream of or within sensory perception of sound [mutant phenotype: PMID 23870131]
Other statements:
- Fam107b has no recorded location [no data found: GO_REF:0000015]